MNXR175991: RXN-11336.c

Reaction: NADH + H(+) + dodecanoate + O2 = 12-hydroxydodecanoate + NAD(+) + H2O
Mass and charge balanced.
EC numbers: 1.14.13.-

The same reaction in each source database:
- ModelSEED rxn21647 (RXN-11336.c): NADH + O2 + H+ + ddca = H2O + NAD + 12-Hydroxydodecanoic acid
